A KEGG ortholog group

[Pathways]
Two-component system (map02020)

[Functional classification]
KEGG Orthology (KO) > Brite Hierarchies > Protein families: metabolism > Protein kinases
KEGG Orthology (KO) > Brite Hierarchies > Protein families: signaling and cellular processes > Two-component system
Enzymes > 2. Transferases > 2.7  Transferring phosphorus-containing groups > 2.7.13  Protein-histidine kinases > 2.7.13.3  histidine kinase
Protein kinases > Histidine kinases > OmpR family
Two-component system > OmpR family > BceS-BceR (bacitracin transport)

Name of this ortholog: two-component system, OmpR family, bacitracin resistance sensor histidine kinase BceS
KEGG ortholog K11629
Symbol: bceS
EC: 2.7.13.3

[Genes in model organisms]
Bacillus subtilis subsp. subtilis 168: bceS

[Cross-references]
COG: COG0642
GO: 0000155

[References]
Ohki R et al. The BceRS two-component regulatory system induces expression of the bacitracin transporter, BceAB, in Bacillus subtilis. Mol Microbiol 49:1135-44 (2003) PMID:12890034 [Bacillus]
